Reaction: 2 urea + 2 H2O = 2 CO2 + 3 NH4(+)
Not balanced or not checked.
Compounds:
- urea (MNXM117; chebi:16199), CH4N2O, charge 0, SMILES [H]N([H])C(=O)N([H])[H]
- H2O (WATER; mnx:WATER), H2O, charge 0, SMILES [H]O[H]
- CO2 (MNXM13; chebi:16526), CO2, charge 0, SMILES O=C=O
- NH4(+) (MNXM729302; chebi:28938), H4N, charge 1, SMILES [H][N+]([H])([H])[H]

The same reaction in each source database:
- ModelSEED: 2 H2O + 2 Urea = 2 CO2 + 3 NH3

Names: R_Urea_amidohydrolase; R_R00131_c

Source identifiers: ModelSEED rxn31388
MetaNetX MNXR179776
